Curated chemical-gene interactions, Comparative Toxicogenomics Database
Organism: Homo sapiens

The compound results in increased expression of protein:
- ATF4, DDIT3, TNFRSF10B (PMID 21292685)

The compound results in increased phosphorylation of protein:
- EIF2A (PMID 21292685)

The compound results in decreased activity of protein:
- KCNH2 (PMID 24052561)

The compound results in increased susceptibility to protein:
- TNFSF10 (PMID 21292685)

Effects on cell and tissue processes:
- the compound results in decreased cardiac muscle cell contraction, in Induced Pluripotent Stem Cells, Myocytes, Cardiac (PMID 25538221)
- [the compound co-treated with TNFSF10 protein] results in increased cell death, in Neuroglia, Cell Line, Tumor (PMID 21292685)
- the compound affects regulation of cardiac muscle cell contraction, in Pluripotent Stem Cells, Myocytes, Cardiac (PMID 25237062)

Compound: cifenline (MeSH C032151)
